Pathway figure: Evaluation of the Physicochemical Properties of the Iron Nanoparticle Drug Products: Brand and Generic Sodium Ferric Gluconate
Paper: Evaluation of the Physicochemical Properties of the Iron Nanoparticle Drug Products: Brand and Generic Sodium Ferric Gluconate. Joel E. P. Brandis, et al. Mol Pharm. ;18(4):1544-1557. PMC9586179, F1
Possible Homo sapiens genes, matched automatically to the figure's text: DMRT1, SLC11A2, CHMP2B, TERF1, DMTN, SLC39A14

Caption: Cartoon diagram of iron homeostasis under normal (A) and iron overload conditions (B). Under normal conditions, the iron released from the iron nanoparticle drug complex binds transferrin proteins in the plasma and is endocytosed into the cell via the transferrin receptor protein (TrF1). Endocytosed iron is then shuttled to the cytoplasm via the divalent metal transporter 1 (DMT1) and is either stored by iron storage proteins such as ferritin, used in iron dependent molecules/processes, or exported out of the cell via ferroportin. Under iron overload conditions, transferrin becomes completely saturated by iron resulting in the down regulation of the TrF1 pathway. The remaining nontransferrin bound iron is then transported into the cell via nonspecific metal transporters, DMT and ZIP14. The excess intracellular labile iron can react with cellular oxygen forming toxic reactive oxygen species (ROS), which may result in oxidative damage to proteins, lipids, and DNA.
